# Insr-Irs1-Iqgap1 complex

Organism: Mus musculus
Source: CORUM
Purification: pull down
Reference: PMID 28082684

Subunits (3):
- Insr (insulin receptor): Insulin receptor
- Iqgap1 (IQ motif containing GTPase activating protein 1): Ras GTPase-activating-like protein IQGAP1
- Irs1 (insulin receptor substrate 1): Insulin receptor substrate 1

Synonyms: Irs-1-Ir-Iqgap1 complex
Functions: regulation of insulin receptor signaling pathway
